hypothetical protein (PA1467)

Organism: Pseudomonas aeruginosa PAO1
Location: Cytoplasmic
General function: regulation of transcription, DNA-templated
Specific function: sequence-specific DNA binding transcription factor activity